Pathway figure: Immunometabolism during inflammaging
Paper: Intersection of immunometabolism and immunosenescence during aging. Kyoo-a Lee, et al. Curr Opin Pharmacol. ;57:107-116. PMC8481958, F1
Text mining of the figure suggests these Homo sapiens genes: GDF3, NLRP3, MTOR, IL1B, CD38

Caption: A. Sequence of events leading to inflammaging and metabolic dysfunction in tissues. B. Schematic to describe the triggers of inflammation, the responding tissue resident myeloid cells in AT and liver, the pathways that are activated within those myeloid cells or in neighboring cells, the interacting cell types and the resulting metabolic and tissue dysfunction. C. Pathways of energy or nutrient sensing and NLRP3 inflammasome activation. Alterations in energy sources, including (1) sensing of DAMPs to activate the NLRP3 inflammasome pathway or (2) changes in ATP/ADP and NAD+/NADH to drive activation of the sirtuin or AMPK pathway. Mitochondrial dysfunction that results in elevated reactive oxygen species (ROS), mitochondrial (mt) DNA or altered NAD+/NADH levels are common themes that activate and alter these pathways in aging.
